Organism: Homo sapiens
Source: CollecTRI2
Regulator class: DNA-binding transcription factor
Content: signed links from curated resources and from text mining of abstracts (ExTRI2); counts in brackets are statements of an increase or a decrease

Activated targets (23):
- BMP10 (bone morphogenetic protein 10): ExTRI2; PMID 22226977
- MEF2C (myocyte enhancer factor 2C): ExTRI2, NTNU Curated (6 up, 0 down); PMID 15843409, 30390123
- YAP1 (Yes1 associated transcriptional regulator): ExTRI2; PMID 26841808
- HAND1 (heart and neural crest derivatives expressed 1): ExTRI2; PMID 21983003
- GATA4 (GATA binding protein 4): ExTRI2; PMID 20874241
- HESX1 (HESX homeobox 1): ExTRI2; PMID 28553164
- FGF10 (fibroblast growth factor 10): ExTRI2, TRRUST; PMID 22303449
- GJA1 (gap junction protein alpha 1): ExTRI2; PMID 22226977
- PPARG (peroxisome proliferator activated receptor gamma): ExTRI2, NTNU Curated; PMID 24247152
- CDK4 (cyclin dependent kinase 4): ExTRI2; PMID 31205684
- NR2F2 (nuclear receptor subfamily 2 group F member 2): ExTRI2; PMID 29903739
- NKX2-5 (NK2 homeobox 5): ExTRI2, NTNU Curated (4 up, 0 down); PMID 15843409
- MMP13 (matrix metallopeptidase 13): ExTRI2; PMID 17064679
- TBX3 (T-box transcription factor 3): ExTRI2; PMID 21983003
- CCNA2 (cyclin A2): ExTRI2; PMID 31205684
- AKT1 (AKT serine/threonine kinase 1): ExTRI2; PMID 26841808
- BMP1 (bone morphogenetic protein 1): ExTRI2; PMID 26841808
- PITX2 (paired like homeodomain 2): ExTRI2; PMID 37180804
- GJA5 (gap junction protein alpha 5): ExTRI2; PMID 22226977
- MMP9 (matrix metallopeptidase 9): ExTRI2; PMID 17064679
- PROK2 (prokineticin 2): ExTRI2 (2 up, 0 down); PMID 29545372
- TNNT2 (troponin T2, cardiac type): ExTRI2; PMID 37481008
- KCNH2 (potassium voltage-gated channel subfamily H member 2): ExTRI2 (3 up, 0 down); PMID 28049825

Repressed targets (13):
- CDKN1A (cyclin dependent kinase inhibitor 1A): ExTRI2 (1 up, 2 down); PMID 26841808, 22226977
- VCAN (versican): ExTRI2 (2 up, 1 down); PMID 27348591, 17064679
- BMP2 (bone morphogenetic protein 2): ExTRI2 (1 up, 1 down); PMID 21983003, 15901664
- NPPA (natriuretic peptide A): NTNU Curated; PMID 14978031
- MEIS1 (Meis homeobox 1): ExTRI2 (0 up, 2 down); PMID 26841808
- TBX2 (T-box transcription factor 2): ExTRI2, GOA, GEREDB (1 up, 21 down); PMID 15901664, 15843407, 19661464, 17064679, 15843414, 21335279, 21983003, 22226977
- TBX5 (T-box transcription factor 5): ExTRI2 (1 up, 1 down); PMID 22226977
- ACAN (aggrecan): ExTRI2; PMID 17064679
- SORBS3 (sorbin and SH3 domain containing 3): ExTRI2, GOA (0 up, 2 down); PMID 15901664
- FOXC2 (forkhead box C2): ExTRI2; PMID 31204705
- BTG2 (BTG anti-proliferation factor 2): ExTRI2 (0 up, 2 down); PMID 26841808
- MYCN (MYCN proto-oncogene, bHLH transcription factor): ExTRI2 (2 up, 3 down); PMID 15843407, 17064679, 21983003, 22226977
- WNT5A (Wnt family member 5A): ExTRI2; PMID 34886679

Targets with no sign in the literature, given a positive sign by the database's default rules (7):
- ALDH1A2 (aldehyde dehydrogenase 1 family member A2): ExTRI2; PMID 25929466
- ESRRA (estrogen related receptor alpha): ExTRI2; PMID 23871353
- HEY2 (hes related family bHLH transcription factor with YRPW motif 2): ExTRI2; PMID 32035085
- ISL2 (ISL LIM homeobox 2): ExTRI2; PMID 15843409
- LEF1 (lymphoid enhancer binding factor 1): ExTRI2; PMID 23824573
- MNX1 (motor neuron and pancreas homeobox 1): ExTRI2; PMID 15843409
- PRDM16 (PR/SET domain 16): ExTRI2; PMID 27642787

Regulator: TBX20 (T-box transcription factor 20)
